RHEA:51616: formate + ATP + H(+) = dATP + CO2 + H2O

Left side:
- formate: CHEBI:15740; formula CHO2, charge -1; SMILES O=C[O-]
- ATP [ATP(4−)]: CHEBI:30616; formula C10H12N5O13P3, charge -4; SMILES Nc1ncnc2c1ncn2[C@@H]1O[C@H](COP(=O)([O-])OP(=O)([O-])OP(=O)([O-])[O-])[C@@H](O)[C@H]1O
- H(+) [hydron]: CHEBI:15378; formula H, charge 1; SMILES [H+]
Right side:
- dATP [dATP(4−)]: CHEBI:61404; formula C10H12N5O12P3, charge -4; SMILES Nc1ncnc2c1ncn2[C@H]1C[C@H](O)[C@@H](COP(=O)([O-])OP(=O)([O-])OP(=O)([O-])[O-])O1
- CO2 [carbon dioxide]: CHEBI:16526; formula CO2, charge 0; SMILES O=C=O
- H2O [water]: CHEBI:15377; formula H2O, charge 0; SMILES O
Reaction SMILES (left to right): [H]C(=O)[O-].NC1=NC=NC2=C1N=CN2[C@@H]1O[C@H](COP(=O)([O-])OP(=O)([O-])OP(=O)([O-])[O-])[C@@H](O)[C@H]1O.[H+]>>NC1=NC=NC2=C1N=CN2[C@H]1C[C@H](O)[C@@H](COP(=O)([O-])OP(=O)([O-])OP(=O)([O-])[O-])O1.O=C=O.[H]O[H]
Status: approved, chemically balanced.
Cross-references: EcoCyc RXN0-745; MetaCyc RXN0-745; KEGG R11634
Specific form of: a ribonucleoside 5'-triphosphate + formate + H(+) = a 2'-deoxyribonucleoside 5'-triphosphate + CO2 + H2O (RHEA:51476)

Enzymes curated in Swiss-Prot (1 proteins, 1 organisms):
- Escherichia coli (strain K12): nrdD, Anaerobic ribonucleoside-triphosphate reductase (P28903; experimental; PMID:7929317)

Literature: PMID:9305874, PMID:8381402, PMID:1460049, PMID:24827372, PMID:7568012
